MNXR145555: malonyl-CoA:[acyl-carrier-protein] S-malonyltransferase

Reaction: malonyl-CoA + Acyl-carrier protein = CoA + carboxyacetyl-[acyl-carrier protein]
Not balanced or not checked.
Compounds:
- malonyl-CoA (MNXM1106093; chebi:57384), C24H33N7O19P3S, charge -5, SMILES CC(C)(COP(=O)([O-])OP(=O)([O-])OC[C@H]1O[C@@H](N2C=NC3=C2N=CN=C3N)[C@H](O)[C@@H]1OP(=O)([O-])[O-])[C@@H](O)C(=O)NCCC(=O)NCCSC(=O)CC(=O)[O-]
- Acyl-carrier protein (MNXM740694; keggC:C00229), H4S*, charge 0, SMILES [H]S[*]([H])([H])[H]
- CoA (MNXM727276; chebi:57287), C21H32N7O16P3S, charge -4, SMILES CC(C)(COP(=O)([O-])OP(=O)([O-])OC[C@H]1O[C@@H](N2C=NC3=C2N=CN=C3N)[C@H](O)[C@@H]1OP(=O)([O-])[O-])[C@@H](O)C(=O)NCCC(=O)NCCS
- carboxyacetyl-[acyl-carrier protein] (MNXM731937; chebi:17330), C3H3O3S*, charge 0, SMILES [*]SC(=O)CC(=O)O
EC numbers: 2.3.1.-; 2.3.1.39 ([acyl-carrier-protein] S-malonyltransferase); 2.3.1.85 (fatty-acid synthase system); 2.3.1.86 (fatty-acyl-CoA synthase system)

The same reaction in each source database:
- KEGG R01626 (malonyl-CoA:[acyl-carrier-protein] S-malonyltransferase): Malonyl-CoA + Acyl-carrier protein <=> CoA + Malonyl-[acyl-carrier protein]
